7,8-dihydroneopterin triphosphate biosynthesis in Rickettsia rickettsii (strain Iowa)

Class: Cofactor biosynthesis

Sub-pathway: 7,8-dihydroneopterin triphosphate from GTP
Step 1 of 1: GTP cyclohydrolase 1, gene folE (RrIowa_0630), UniProt B0BXB8, EC 3.5.4.16
  GTP + H2O = 7,8-dihydroneopterin 3'-triphosphate + formate + H(+) [RHEA:17473]
  Evidence for the pathway: by sequence model
